MNXR130989: glucosylceramidase

Reaction: beta-D-glucose (MNXM1364060) + lithocholate (MNXM741060) = 3-beta-D-Glucosido lithocholic acid (MNXM166128) + H2O (WATER)
Not balanced or not checked.
Compounds:
- beta-D-glucose (MNXM1364060; chebi:15903), C6H12O6, charge 0, SMILES OC[C@H]1O[C@@H](O)[C@H](O)[C@@H](O)[C@@H]1O
- lithocholate (MNXM741060; chebi:29744), C24H39O3, charge -1, SMILES C[C@H](CCC(=O)[O-])[C@H]1CC[C@H]2[C@@H]3CC[C@@H]4C[C@H](O)CC[C@]4(C)[C@H]3CC[C@]12C
- 3-beta-D-Glucosido lithocholic acid (MNXM166128; sabiorkM:27270)
- H2O (WATER; mnx:WATER), H2O, charge 0, SMILES [H]O[H]
EC numbers: 3.2.1.45 (glucosylceramidase)

The same reaction in each source database:
- SABIO-RK 11997: H2O + 3-beta-D-Glucosido lithocholic acid = beta-D-Glucose + 3alpha-Hydroxy-5beta-cholanate
